# Class E basic helix-loop-helix protein 40 (gene BHLHE40, UniProt O14503, HMDBP01925, locus 3p26); also called Class B basic helix-loop-helix protein 2, DEC1, Differentially expressed in chondrocytes protein 1, Enhancer-of-split and hairy-related protein 2, SHARP-2, Stimulated by retinoic acid gene 13 protein, bHLHb2, bHLHe40

Organism: Homo sapiens
Location: Nucleus
General function: Involved in transcription regulator activity
Specific function: May function as a transcriptional factor to modulate chondrogenesis in response to the cAMP pathway
Domains: HLH (PF00010), Hairy_orange (PF07527)

## Associated metabolites
Cyclic AMP

## Gene Ontology
Component: nucleus; intracellular membrane-bounded organelle; membrane-bounded organelle; organelle
Function: dna binding; transcription regulator activity; nucleic acid binding; binding
Process: regulation of transcription, dna-dependent; regulation of transcription; regulation of gene expression; regulation of macromolecule metabolic process; regulation of metabolic process; regulation of biological process; biological regulation

## References
PMID 15489334, PMID 9240428, PMID 11226878, PMID 11278694